EC 7.6.2.1: P-type phospholipid transporter (BRENDA) (part 4 of 9)
Reaction: ATP + H2O + phospholipid [side 1] = ADP + phosphate + phospholipid [side 2]

Substrates and products (continued):
- ATP + H2O -> ADP + phosphate; Cavia porcellus, Rattus norvegicus, Sus scrofa, Bos taurus, Homo sapiens, Mesocricetus auratus, Escherichia coli [Devaux 1990, Tang 1996, Middelkoop 1989, Connor 1991, Romsicki 2001, Doerrler 2002, Barta 2008, Vestergaard 2014]
- ATP + H2O -> ADP + phosphate (ATPase activity is stimulated by phosphatidylserine but not by phosphatidylcholine); Homo sapiens [Devaux 1990]
- ATP + H2O -> ADP + phosphate (a decrease in the size of the pool of flippase transportable phosphatidylethanolamine molecules causes a corresponding decrease in Mg2+-ATPase activity); Homo sapiens [Vermeulen 1996]
- ATP + H2O -> ADP + phosphate (activity is stimulated twofold by addition of 2 mM ATP); Homo sapiens [Auland 1994a]
- ATP + H2O -> ADP + phosphate (phosphatidylserine is essential for the dephosphorylation of the phosphoenzyme intermediate); Bos taurus [Ding 2000]
- ATP + H2O -> ADP + phosphate (the protein serves primarily to prevent the accumulation of phosphatidylserine on the outer surface of the cell); Homo sapiens [Daleke 2000]
- ATP + H2O -> ADP + phosphate (translocation of phosphatidylserine from the outer to the inner leaflet of resealed erythrocyte ghosts); Homo sapiens [Beleznay 1997]
- ATP + H2O -> ADP + phosphate (translocation of the aminophospholipids, phosphatidylserine and phosphatidylethanolamine, from the outer leaflet to the inner leaflet of the lipid bilayer, enzyme is involved in ATP-dependent erythrocyte shape change); Homo sapiens [Morris 1993]
- ATP + H2O -> ADP + phosphate (transport of N-methylphosphatidylserine); Homo sapiens [Daleke 2000]
- ATP + H2O -> ADP + phosphate (transport of a spin-labeled phosphatidylserine analogue from the inner to the outer membrane leaflet provided Mg2+-ATP is present. The ATP-dependent transport of the phosphatidylethanolamine analogue requires the presence of an anionic phospholipid, e.g. phosphatidylinositol in the outer leaflet); Homo sapiens [Auland 1994b]
- ATP + H2O -> ADP + phosphate (transport of ethanolamine at a rate 10fold slower than phosphatidylserine); Homo sapiens [Daleke 2000]
- ATP + H2O -> ADP + phosphate (transport of phosphatidylserine); Homo sapiens [Bartosz 1994, Daleke 2000]
- ATP + phospholipid/out -> ADP + phosphate + phospholipid/in; Rattus norvegicus [Fuchs 1997]
- dATP + H2O -> dADP + H2O; Homo sapiens [Daleke 2000]
- dATP + H2O -> dADP + H2O (at 2 mM nearly as active as ATP); Homo sapiens [Auland 1994a]
- di-C4-phosphatidylcholine/out -> di-C4-phosphatidylcholine/in (labeled model substrate); Bacillus subtilis, Bacillus subtilis 1E51 [Hrafnsdottir 2000]
- fluorescent labeled phosphatidylserine/outer leaflet + ATP + H2O -> fluorescent labeled phosphatidylserine/inner leaflet + ADP + phosphate (enzyme specifically transports phosphatidylserine from the outer to the inner leaflet of the plasma membrane); Homo sapiens [Kleinegris 2012]
- GTP + H2O -> GDP + phosphate (at 2 mM, 40% of the activity with 2 mM ATP); Homo sapiens [Auland 1994a]
- long-chain phospholipid/out -> long-chain phospholipid/in; Rattus norvegicus, Bacillus subtilis, Bacillus subtilis 1E51 [Fuchs 1997, Hrafnsdottir 2000]
- Man5GlcNAc2-diphosphate-dolichol/out -> Man5GlcNAc2-diphosphate-dolichol/in; Saccharomyces cerevisiae, Saccharomyces cerevisiae YCF40 [Sanyal 2008]
- Man5GlcNAc2-diphosphate-dolichol/out -> Man5GlcNAc2-diphosphate-dolichol/in (ATP-independent flipping); Rattus norvegicus [Sanyal 2009]
- O-[[(2R)-2-[(9-[5-[7-(diethylamino)-2-oxo-2H-1-benzopyran-3-yl]-1H-1,2,3-triazol-4-yl]nonanoyl)oxy]-3-(hexadecanoyloxy)propoxy](hydroxy)phosphoryl]-L-serine/outer leaflet + ? -> O-[[(2R)-2-[(9-[5-[7-(diethylamino)-2-oxo-2H-1-benzopyran-3-yl]-1H-1,2,3-triazol-4-yl]nonanoyl)oxy]-3-(hexadecanoyloxy)propoxy](hydroxy)phosphoryl]-L-serine/cytoplasmic leaflet + ? (coumarin-derivative of phosphatidylserine); Cricetulus griseus [Smith 2012]
- p-nitrophenyl phosphate + H2O -> p-nitrophenol + phosphate (translocation of phosphatidylserine from the outer to the inner leaflet of resealed erythrocyte ghosts); Homo sapiens [Beleznay 1997]
- peptidoglycan lipid II/out -> peptidoglycan lipid II/in; Escherichia coli [Ruiz 2008]
- phosphatidylcholine/in -> phosphatidylcholine/out (proteoliposomes generated from aminophospholipid translocase-enriched Triton X-100 extract of endoplasmic reticulum); Rattus norvegicus [Chang 2004]
- phosphatidylcholine/out -> phosphatidylcholine/in (L-alpha-1-palmitoyl-2-linoleoyl-labeled substrate); Rattus norvegicus [Fuchs 1997]
- phosphatidylcholine/out <=> phosphatidylcholine/in (spin-labeled substrate, inward and outward movements, flip and flop, proceed in thermodynamic equilibrium in disc membrane vesicles between inner and out leaflets); Bos taurus [Hessel 2000]
- phosphatidylethanolamine/in -> phosphatidylethanolemine/out (proteoliposomes generated from aminophospholipid translocase-enriched Triton X-100 extract of endoplasmic reticulum); Rattus norvegicus [Chang 2004]
- phosphatidylethanolamine/out -> phosphatidylethanolamine/in; Rattus norvegicus [Fuchs 1997]
- phosphatidylethanolamine/out <=> phosphatidylethanolamine/in (spin-labeled substrate, inward and outward movements, flip and flop, proceed in thermodynamic equilibrium in disc membrane vesicles between inner and out leaflets); Bos taurus [Hessel 2000]
- phosphatidylserine/in -> phosphatidylserine/out (proteoliposomes generated from aminophospholipid translocase-enriched Triton X-100 extract of endoplasmic reticulum); Rattus norvegicus [Chang 2004]
- phosphatidylserine/out <=> phosphatidylserine/in (7-nitro-2-1,3-benzoxadiazol-4-yl-fluorescent-labeled substrate, bidirectional transport); Homo sapiens [Wolfs 2005]
- phosphatidylserine/out <=> phosphatidylserine/in (spin-labeled substrate, inward and outward movements, flip and flop, proceed in thermodynamic equilibrium in disc membrane vesicles between inner and out leaflets); Bos taurus [Hessel 2000]
- phospholipid/in => phospholipid/out; Saccharomyces cerevisiae, Saccharomyces cerevisiae sec61 [Papadopulos 2007]

Cofactors:
- ATP (dependent on); Arabidopsis thaliana, Homo sapiens [Lopez-Marques 2012, Zachowski 1989]
- ATP (localization of the ATPase catalytic site); Caenorhabditis elegans [Nilsson 2011]

Metals and ions:
- Mg2+ or Ca2+ are not required; Bacillus subtilis [Hrafnsdottir 2000]
- addition of Ca2+ to the incubation medium does not cause a significant increase in the scramblase activity; Homo sapiens [Tyurina 2007]
- Ca2+; Spinacia oleracea [Sahu 2008]
- Ca2+ (activates); Homo sapiens, Caenorhabditis elegans [Verhoeven 2006, Sahu 2007, Liu 2008a]
- Ca2+ (activates, dependent on for redistibution of plasma membrane phospholipids, the enzyme contains a EF-hand-like Ca2+ binding motif, overview); Mus musculus [Sahu 2007]
- Ca2+ (activates, dependent on for redistibution of plasma membrane phospholipids, the enzyme contains a EF-hand-like Ca2+ binding motif, overview. A 1000fold increase in cytosolic Ca2+ level in response to cell activation, coagulation and apoptotic signal inactivates the ATP transporters and activates the PLSCR. This exposes PS on the cell surface, enabling the engulfment of the cell by the macrophages or binding of prothrombinase complex to activate blood coagulation cascade); Homo sapiens [Sahu 2007]
- Ca2+ (dependent on for redistibution of plasma membrane phospholipids, the enzyme contains a EF-hand-like Ca2+ binding motif, overview); Mus musculus [Sahu 2007]
- Ca2+ (scramblase activity is dependent on Ca2+); Homo sapiens [Devaux 2006]
- K+; Homo sapiens [Tyurina 2007]
- Mg2+; Saccharomyces cerevisiae, Homo sapiens, Mus musculus, Vibrio cholerae serotype O1, Rattus norvegicus [Noji 2006, Wolfs 2005, Natarajan 2004, Verhoeven 2006, Paterson 2006, Smriti 2007, Razmara 2007, Camberg 2007, Regev 2007, Morita 2007, Tyurina 2007, Alder-Baerens 2006, Krijnen 2010]
- Mg2+ (ATP8B3 accepts the gamma-phosphate from ATP during the catalytic cycle in the presence of Mg2+); Mus musculus [Gong 2009]
- Mg2+ (dependent on); Homo sapiens, Saccharomyces cerevisiae, Bos taurus, Leishmania infantum [Devaux 2006, Camberg 2005, Zachowski 1989]
- Mg2+ (required); Homo sapiens, Mus musculus, Bos taurus [Morris 1993, Beleznay 1997, Bartosz 1994, Daleke 2000, Devaux 1990, Coleman 2009]

Activators (+):
- APLT activity is increased by vitamin E in a dose-dependent manner; Homo sapiens [Kim 2011]
- Ca2+-stimulated phosphatidylserine exposure at the surface activates the enzyme; Homo sapiens [Wolfs 2005]
- GTP, AMP and AMP-PNP yield low levels of translocation compared to ATP; Escherichia coli [Eckford 2010]
- Lem3p interacts and sustains functionality of isozymes Dnf1p and Dnf2p; Saccharomyces cerevisiae [Poulsen 2008]
- effects of bile salt structure on ABCB4-mediated lipid secretion, overview; Homo sapiens [Morita 2007]
- exposure of cells to singlet oxygen is required for activity in freshly isolated erythrocytes; Homo sapiens [Verhoeven 2006]
- glycoprotein IIb/IIIa blockade inhibits platelet aminophospholipid exposure by potentiating translocase and attenuating scramblase activity; Homo sapiens [Razmara 2007]
- neither phosphatidylinositol nor phosphatidylinositol 4-phosphate have any significant effect on the phosphatidylserine-stimulated ATPase activity of the enzyme; Bos taurus [Chalat 2017]
- no activation by phosphatidylcholine or other membrane lipids; Bos taurus [Coleman 2009]
- no effect by ATP; Rattus norvegicus [Fuchs 1997]
- no effect by ATP and NEM; Bos taurus [Hessel 2000]
- the secretory granule Atp8a1 is activated by phospholipids binding to a specific site whose properties (PS selectivity, dependence upon glycerol but not serine, stereochemistry, and vanadate sensitivity) are similar to, but distinct from, the properties of the substrate binding site of the plasma membrane flippase, no activation by N-methylphosphatidylserine, phosphatidylserine-O-methyl ester, lysophosphatidylserine, glycerophosphoserine, and phosphoserine, Atp8a1 activities are insensitive to the stereochemistry of the serine headgroup of activating phospholipid; Mus musculus [Paterson 2006]
- zVAD, a pancaspase inhibitor, and TcdB, a caspase 3 inductor, induces membrane flip-flop in H9c2 cells, overview; Rattus norvegicus [Krijnen 2010]
- 1-aminonaphthalene-8-sulfonate (stimulates); Homo sapiens [Bartosz 1994]
- 1-heptanesulfonate (stimulates); Homo sapiens [Bartosz 1994]
- 2,4-dinitrophenol (stimulates, stimulation is prevented by 0.2-1.0 mM Ca2+); Homo sapiens [Bartosz 1994]
- 4-Aminosalicylate (stimulates); Homo sapiens [Bartosz 1994]
- acidic phospholipids (acidic phospholipids, specifically cardiolipin, bind the co-purified EpsE/cyto-EpsL complex and stimulate its ATPase activity 30-130fold, whereas the activity of EpsE alone is unaffected. Removal of the last 11 residues, residues 243-253, from cyto-EpsL prevented cardiolipin binding as well as stimulation of the ATPase activity of EpsE); Vibrio cholerae serotype O1 [Camberg 2007]
- ALIS protein; Arabidopsis thaliana [Sebastian 2012]
- ATP (biphasic activation, K0.5 = 0.02 mM and 0.4 mM); Homo sapiens [Morris 1993]
- ATP (flippase activity is essentially supported only by ATP. If the ATP concentration in the assay falls below 5 mM, there is a significant decrease in flippase activity. Maximal translocation occurs at 10 mM ATP); Escherichia coli [Eckford 2010]
- benzoate (stimulates); Homo sapiens [Bartosz 1994]
- Brij (stimulates); Homo sapiens [Bartosz 1994]
- cardiolipin (binds the co-purified EpsE/cyto-EpsL complex and stimulates its ATPase activity 30-130fold, whereas the activity of EpsE alone is unaffected. Removal of the last 11 residues, residues 243-253, from cyto-EpsL prevents cardiolipin binding as well as stimulation of the ATPase activity of EpsE); Vibrio cholerae serotype O1 [Camberg 2007]
- CDC50 proteins (CDC50A and CDC50B, cloning and expression of the abut 60 kDa proteins, required for full translocase activity, 2.5-5fold activition, proteins are pivotal factors in the trafficking of ATP8B1 to the plasma membrane and thus may be essential determinants of ATP8B1-related disease, physical interacion with ATP8B1, overview); Homo sapiens [Regev 2007]
- CDC50A; Homo sapiens [Sebastian 2012]
- cholate (slightly increases the efflux of phospholipids and cholesterol from cells); Homo sapiens [Morita 2007]
- cholate (stimulates); Homo sapiens [Bartosz 1994]
- cholesterol (the transport activity of P-glycoprotein is elevated by about 40% cholesterol); Cricetulus griseus [Eckford 2008]
- dithiothreitol (partially stimulates); Homo sapiens [Daleke 2000]
- F-; Homo sapiens [Daleke 2000]
- glycerophosphoserine (prevents transport of phosphatidylserine); Homo sapiens [Daleke 2000]
- glycocholate (slightly increases the efflux of phospholipids and cholesterol from cells); Homo sapiens [Morita 2007]
- GPS; Homo sapiens [Daleke 2000]
- Kdo2-lipid A; Escherichia coli [Doerrler 2002]
- p-hydroxyphenylacetate (stimulates); Homo sapiens [Bartosz 1994]
- p-nitrophenol (stimulates); Homo sapiens [Bartosz 1994]
- phenylacylbromide; Homo sapiens [Daleke 2000]
- Phenylglyoxal; Homo sapiens [Daleke 2000]
- phosphatidylethanolamine (activates to a lesser degree); Bos taurus [Coleman 2009]
- phosphatidylethanolamine (slight activation); Mus musculus [Paterson 2006]
- phosphatidylglycerol (slight activation); Mus musculus [Paterson 2006]
- phosphatidylhomoserine (slight activation); Mus musculus [Paterson 2006]
- phosphatidylhydroxypropionate (slight activation); Mus musculus [Paterson 2006]
- phosphatidylserine; Bos taurus [Coleman 2009, Chalat 2017]
- phosphatidylserine (2.1fold activation, Atp8a1 is activated only by the naturally occurring sn-1,2-glycerol isomer of PS and not the sn-2,3-glycerol stereoisomer); Mus musculus [Paterson 2006]
- phosphatidylserine (stimulates the ATPase activity about 20fold); Bos taurus [Vestergaard 2014]
- Phospholipids (The activity of purified MsbA is dependent upon the presence of phospholipids.); Escherichia coli [Doerrler 2002]
- protein Drs2p (coupled to the enzyme, required for the translocation of phospholipids from the luminal leaflet of the membrane to the cytosolic leaflet in the trans-Golgi network, overview); Saccharomyces cerevisiae [Natarajan 2004]
- salicylate (stimulates); Homo sapiens [Bartosz 1994]
- SDS (stimulates); Homo sapiens [Bartosz 1994]
- sulfanilamide (stimulates); Homo sapiens [Bartosz 1994]
- Sulfanilic acid (stimulates); Homo sapiens [Bartosz 1994]
- taurocholate (increases the efflux of phospholipids and cholesterol from cells, the taurocholate monomer plays an important role in ABCB4-mediated lipid secretion); Homo sapiens [Morita 2007]
- tBid (PLS3 and tBid may form a bidirectional positive feedback loop that is antagonized by Bcl-2); Homo sapiens [Liu 2008a]
- Tetradecyltrimethylammonium bromide (stimulates); Homo sapiens [Bartosz 1994]
- thrombin (induces platelet phosphatidylserine exposure, inhibited by c7E3 or SR121566); Homo sapiens [Razmara 2007]
- Triton X-100 (stimulates); Homo sapiens [Bartosz 1994]
- verapamil (a P-glycoprotein modulator known to stimulate ATPase activity in a biphasic manner at micromolar concentrations); Cricetulus griseus [Eckford 2008]
- WAH-1 (a mitochondrial apoptogenic factor, a homologue of the apoptosis-inducing factor, AIF, required for externalization of phosphatidylserine to the cell surface of apoptotic cells. The Wah-1 effect is specific and independent of age, phenotypes of siRNA mutants and overexpressing mutants, overview); Caenorhabditis elegans [Wang 2007]

Inhibitors (-):
- APLT is sensitive to redox modifications of its sulfhydryl groups, macrophages can directly participate in apoptotic cell clearance by S-nitrosylation/oxidation and inhibition of APLT causing PS externalization, reversible by DTT, overview, no inhibition and phagocytosis stimulation by S-nitrosoglutathione; Homo sapiens [Tyurina 2007]
- APLT ius inhibited after in vitro dehydration of normal and sickle erythrocytes; Homo sapiens [Barber 2009]
- neither lipopolysaccharide from the Ra mutant of Escherichia coli nor deep rough chemotype lipopolysaccharide affect MsbA flippase activity significantly; Escherichia coli [Eckford 2010]
- no effect by ATP and NEM; Bos taurus [Hessel 2000]
- no inhibition by NEM; Homo sapiens [Wolfs 2005, Zachowski 1989]
- no inhibition by ouabain and azide; Bos taurus [Coleman 2009]
- no inhibition by verapamil, no effect by ATP; Rattus norvegicus [Fuchs 1997]
- not inhibited by ouabain; not inhibited by ouabain; not inhibited by ouabain; not inhibited by ouabain; not inhibited by ouabain; not inhibited by ouabain; not inhibited by ouabain; not inhibited by ouabain; not inhibited by ouabain; not inhibited by ouabain; Mus musculus [Wang 2018]
- 1-monoolein (0.5 mM significantly reduce the P-glycoprotein protein expression, 0.1 mM of 1-monoolein does not have any significant effect on the expression of P-glycoprotein); Homo sapiens [Barta 2008]
- 1-monostearin (0.5 mM significantly reduce the P-glycoprotein protein expression, 0.1 mM of 1-monostearin does not have any significant effect on the expression of P-glycoprotein); Homo sapiens [Barta 2008]
- 4-(2-aminoethyl)benzenesulfonyl fluoride (flippase activity for 1-oleoyl-2-[6-(7-nitrol-2-1,3-benzonadiol-4-yl)amino]-sn-glycerophosphoethanolamine is inhibited by 72% at 5 mM 4-(2-aminoethyl)benzenesulfonyl fluoride, flippase activity for 1-oleoyl-2-[6-(7-nitrol-2-1,3-benzonadiol-4-yl)amino]-sn-glycerophosphocholine is inhibited by 75% at 5 mM 4-(2-aminoethyl)benzenesulfonyl fluoride); Spinacia oleracea [Sahu 2008]
- 4-hydroxy-2-nonenal; Meriones unguiculatus [Castegna 2004]
- 5,5'-dithiobis(2-nitrobenzoic acid) (flippase activity for 1-oleoyl-2-[6-(7-nitrol-2-1,3-benzonadiol-4-yl)amino]-sn-glycerophosphoethanolamine is inhibited by 80% at 20 mM 5,5'-dithiobis(2-nitrobenzoic acid), flippase activity for 1-oleoyl-2-[6-(7-nitrol-2-1,3-benzonadiol-4-yl)amino]-sn-glycerophosphocholine is inhibited by 60% at 20 mM 5,5'-dithiobis(2-nitrobenzoic acid)); Spinacia oleracea [Sahu 2008]
- acrolein; Meriones unguiculatus [Castegna 2004]
- AlFx (trapping of MsbA with 0.8 mM AlFx results in incomplete inhibition of activity); Escherichia coli [Eckford 2010]
- AMP-PNP; Mus musculus [Wang 2018]
- azide; Homo sapiens [Connor 1991]
- Bcl-2 (PLS3 and tBid may form a bidirectional positive feedback loop that is antagonized by Bcl-2); Homo sapiens [Liu 2008a]
- BeFx (trapping of MsbA with 0.8 mM BeFx results in incomplete inhibition of activity); Escherichia coli [Eckford 2010]
- Ca2+; Homo sapiens, Meriones unguiculatus, Mus musculus, Bos taurus [Auland 1994a, Castegna 2004, Devaux 2006, Paterson 2006, Chalat 2017]
- Ca2+ (0.0002 mM, inhibits from the cytofacial surface); Homo sapiens [Daleke 2000]
- Cd2+; Homo sapiens [Morris 1993]
- cholesterol (the transport activity of P-glycoprotein decreases by about 20% cholesterol); Cricetulus griseus [Eckford 2008]
- cyclosporin A (inhibition of phospholipid flipping); Mesocricetus auratus [Romsicki 2001]
- Diamide; Homo sapiens [Connor 1991]
- diethyldicarbonate (rat liver contains two populations, DEPC-sensitive and DEPC-insensitive, of flippases, which can be in a different of DEPC sensitivity or be two different proteins); Rattus norvegicus [Chang 2004]
- DTNB; Homo sapiens [Connor 1991]
- EDTA; Homo sapiens [Wolfs 2005]
- elaiophylin (partial inhibition of Mg+-ATPase activity, translocation of phosphatidylserine is almost completely abolished); Homo sapiens [Beleznay 1997]
- eosin Y (almost complete inhibition of both Mg2+-ATPase activity and translocation); Homo sapiens [Beleznay 1997]
- F- (NaF); Homo sapiens [Connor 1991]
- F- (inhibition increases in the presence of 0.01 mM AlCl3); Homo sapiens [Auland 1994a]
- Kes1p (Kes1p represses the flippase activity of Drs2p in trans-Golgi network membranes); Saccharomyces cerevisiae [Muthusamy 2009]
- La3+; Homo sapiens [Morris 1993, Auland 1994a]
- lipid A (lipid A inhibits translocation by approx. 30% at 0.01-0.04 mg/ml); Escherichia coli [Eckford 2010]
- methyl-beta-cyclodextrin (transport of 0.001 mM tetramethylrosamine is essentially abolished by 1 mM methyl-beta-cyclodextrin, and transport of 0.005 mM H33342 is almost completely inhibited by 5 mM methyl-beta-cyclodextrin); Cricetulus griseus [Eckford 2008]
- N-ethylmaleimide; Mus musculus [Wang 2018]
- NaF; Mus musculus [Wang 2018]
- NEM; Homo sapiens [Daleke 2000, Devaux 1990, Wolfs 2005, Devaux 2006, Verhoeven 2006, Smriti 2007]
- NEM (over 90% inhibition of ATPase activity at 1 mM); Bos taurus [Coleman 2009]
- NEM (rat liver contains two populations of, NEM-sensitive and NEM-insensitive, flippases, which can be in a different of NEM sensitivity or be two different proteins); Rattus norvegicus [Chang 2004]
- orthovanadate; Homo sapiens [Masuda 2008]
- phosphate analogue Vi (the presence of 0.1-0.2 m M Vi inhibits flippase activity of MsbA by approx. 50%); Escherichia coli [Eckford 2010]
- pyridyldithioethylamine; Homo sapiens [Connor 1991]
- ribavirin (prolonged treatment of erythrocytes with ribavirin results in surface exposure of phosphatidylserine, mainly caused by inactivation of the aminophospholipid translocase. Inactivation is due to severe ATP depletion); Homo sapiens [Kleinegris 2012]
- S-nitroso-L-cysteine-ethyl ester (i.e. SNCEE, causes intracellular and extracellular trans-nitrosylation of proteins, respectively. Nitrosative stress inhibits the enzyme, and SNCEE causes significant S-nitrosylation/oxidation of thiols in HL-60 cells. SNCEE also strongly inhibites APLT, activated scramblase, and causes PS externalization, reversible by DTT); Homo sapiens [Tyurina 2007]
- sulfhydryl reagents; Mus musculus [Paterson 2006]
- suramin (competitive inhibitor of ATP towards both Mg2+-ATPase activity and aminophospholipid translocation. Inhibition of translocation occurs at higher inhibitor concentration than the inhibition of Mg2+-ATPase activity); Homo sapiens [Beleznay 1997]
- Trypsin; Saccharomyces cerevisiae [Sanyal 2008]
- vanadate; Bos taurus, Homo sapiens, Mus musculus [Daleke 2000, Devaux 1990, Auland 1994a, Ding 2000, Devaux 2006, Paterson 2006, Smriti 2007, Wang 2018]
- vanadate (75% inhibition of ATP hydrolysis at 0.1 mM vanadate); Mesocricetus auratus [Romsicki 2001]
- vanadate (biphasic inhibition); Homo sapiens [Morris 1993]
- vanadate (inhibits the enzyme from the cytofacial surface); Homo sapiens [Daleke 2000]
- vanadate (maximal half-inhibition at 0.035 mM); Escherichia coli [Doerrler 2002]
- vanadate (over 90% inhibition of ATPase activity at 0.1 mM); Bos taurus [Coleman 2009]
- vanadyl ion (inhibits the enzyme from the extracellular surface); Homo sapiens [Daleke 2000]
- verapamil (complete inhibition at 0.05 mM); Homo sapiens [Morita 2007]
- verapamil (inhibition of phospholipid flipping); Mesocricetus auratus [Romsicki 2001]
- vinblastine (inhibition of phospholipid flipping); Mesocricetus auratus [Romsicki 2001]

References:
[Vermeulen 1996] Vermeulen, W.P.; Briede, J.J.; Roelofsen, B. Manipulation of the phosphatidylethanolamine pool in the human red cell membrane affects its Mg-ATPase activity (1996), Mol. Membr. Biol., 13, 95-102.
[Morris 1993] Morris, M.B.; Auland, M.E.; Xu, Y.H.; Roufogalis, B.D. Characterization of the Mg2+-ATPase activity of the human erythrocyte membrane (1993), Biochem. Mol. Biol. Int., 31, 823-832.
[Beleznay 1997] Beleznay, Z.; Zachowski, A.; Devaux, P.F.; Ott, P. Characterization of the correlation between ATP-dependent aminophospholipid translocation and Mg2+-ATPase activity in red blood cell membranes (1997), Eur. J. Biochem., 243, 58-65.
[Bartosz 1994] Bartosz, G.; Batosz, M.; Sokal, A.; Gebicki, J.M. Stimulation of erythrocyte membrane Mg2+-ATPase activity by dinitrophenol and other membrane-disturbing agents (1994), Biochem. Mol. Biol. Int., 34, 521-529.
[Daleke 2000] Daleke, D.L.; Lyles, J.V. Identification and purification of aminophospholipid flippases (2000), Biochim. Biophys. Acta, 1486, 108-127.
[Devaux 1990] Devaux, P.F.; Zachowski, A.; Morrot, G.; Cribier, S.; Fellmann, P.; Geldwerth, D.; Bitbol, M.; Herve, P. Control of the transmembrane phospholipid distribution in eukaryotic cells by aminophospholipid translocase (1990), Biotechnol. Appl. Biochem., 12, 517-522.
[Auland 1994a] Auland, M.E.; Morris, M.B.; Roufogalis, B.D. Separation and characterization of two Mg2+-ATpase activities from human erythrocyte membrane (1994), Arch. Biochem. Biophys., 312, 272-277.
[Auland 1994b] Auland, M.E.; Roufogalis, B.D.; Devaux, P.F.; Zachowski, A. Reconstitution of ATP-dependent aminophospholipid translocation in proteoliposomes (1994), Proc. Natl. Acad. Sci. USA, 91, 10938-10942.
[Tang 1996] Tang, X.; Halleck, M.S.; Schlegel, R.A.; Williamson, P. A subfamily of P-type ATPase with aminophospholipid transporting activity (1996), Science, 272, 1495-1497.
[Ding 2000] Ding, J.; Wu, Z.; Crider, B.P.; Ma, Y.; LI, X.; Slaughter, C.; Gong, L.; Xie, X.S. Identification and functional expression of four isoforms of ATPase II, the putative aminophospholipid translocase (2000), J. Biol. Chem., 275, 23378-13386.
[Middelkoop 1989] Middelkoop, E.; van der Hoek, E.E.; Bevers, E.M.; Comfurius, P.; Slotboom, A.J.; op den Kamp, J.A.F.; Lubin, B.H.; Zwaal, R.F.A.; Roelofsen, B. Involvement of ATP-dependent aminophospholipid translocation in maintaining phospholipid asymmetry in diamide-treated human erythrocytes (1989), Biochim. Biophys. Acta, 981, 151-160.
[Connor 1991] Connor, J.; Schroit, A.J. Transbilayer, movement of phosphatidylserine in erythrocytes. Inhibitors of aminophospholipid transport block the association of photolabeled lipid to its transporter (1991), Biochim. Biophys. Acta, 1066, 37-42.
[Romsicki 2001] Romsicki, Y.; Sharom, F.J. Phospholipid flippase activity of the reconstituted P-glycoprotein multidrug transporter (2001), Biochemistry, 40, 6937-6947.
[Castegna 2004] Castegna, A.; Lauderback, C.M.; Mohmmad-Abdul, H.; Butterfield, D.A. Modulation of phospholipid asymmetry in synaptosomal membranes by the lipid peroxidation products, 4-hydroxynonenal and acrolein: implications for Alzheimer's disease (2004), Brain Res., 1004, 193-197.
[Doerrler 2002] Doerrler, W.T.; Raetz, C.R. ATPase activity of the MsbA lipid flippase of Escherichia coli (2002), J. Biol. Chem., 277, 36697-36705.
[Fuchs 1997] Fuchs, M.; Carey, M.C.; Cohen, D.E. Evidence for an ATP-independent long-chain phosphatidylcholine translocator in hepatocyte membranes (1997), Am. J. Physiol. Gastrointest. Liver Physiol., 273, 1312-1319.
[Noji 2006] Noji, T.; Yamamoto, T.; Saito, K.; Fujimura-Kamada, K.; Kondo, S.; Tanaka, K. Mutational analysis of the Lem3p-Dnf1p putative phospholipid-translocating P-type ATPase reveals novel regulatory roles for Lem3p and a carboxyl-terminal region of Dnf1p independent of the phospholipid-translocating activity of Dnf1p in yeast (2006), Biochem. Biophys. Res. Commun., 344, 323-331.
[Chang 2004] Chang, Q.L.; Gummadi, S.N.; Menon, A.K. Chemical modification identifies two populations of glycerophospholipid flippase in rat liver ER (2004), Biochemistry, 43, 10710-10718.
[Wolfs 2005] Wolfs, J.L.; Comfurius, P.; Rasmussen, J.T.; Keuren, J.F.; Lindhout, T.; Zwaal, R.F.; Bevers, E.M. Activated scramblase and inhibited aminophospholipid translocase cause phosphatidylserine exposure in a distinct platelet fraction (2005), Cell. Mol. Life Sci., 62, 1514-1525.
[Devaux 2006] Devaux, P.F.; Lopez-MOntero, I.; Bryde, S. Proteins involved in lipid translocation in eukaryotic cells (2006), Chem. Phys. Lipids, 141, 119-132.
[Hessel 2000] Hessel, E.; Herrmann, A.; Müller, P.; Schmetkamp, P.P.M.; Hofmann, K.P. The transbilayer distribution of phospholipids in disc membranes is a dynamic equilibrium. Evidence for rapid flip and flop movement (2000), Eur. J. Biochem., 267, 1473-1483.
[Hrafnsdottir 2000] Hrafnsdottir, S.; Menon, A.K. Reconstitution and partial characterization of phospholipid flippase activity from detergent extracts of the Bacillus subtilis cell membrane (2000), J. Bacteriol., 182, 4198-4206.
[Camberg 2005] Camberg, J.L.; Sandkvist, M. Molecular analysis of the Vibrio cholerae type II secretion ATPase EpsE (2005), J. Bacteriol., 187, 249-256.
[Natarajan 2004] Natarajan, P.; Wang, J.; Hua, Z.; Graham, T.R. Drs2p-coupled aminophospholipid translocase activity in yeast Golgi membranes and relationship to in vivo function (2004), Proc. Natl. Acad. Sci. USA, 101, 10614-10619.
[Verhoeven 2006] Verhoeven, A.J.; Hilarius, P.M.; Dekkers, D.W.; Lagerberg, J.W.; de Korte, D. Prolonged storage of red blood cells affects aminophospholipid translocase activity (2006), Vox Sang., 91, 244-251.
[Sahu 2007] Sahu, S.K.; Gummadi, S.N.; Manoj, N.; Aradhyam, G.K. Phospholipid scramblases: an overview (2007), Arch. Biochem. Biophys., 462, 103-114.
[Paterson 2006] Paterson, J.K.; Renkema, K.; Burden, L.; Halleck, M.S.; Schlegel, R.A.; Williamson, P.; Daleke, D.L. Lipid specific activation of the murine P4-ATPase Atp8a1 (ATPase II) (2006), Biochemistry, 45, 5367-5376.
[Smriti 2007] Smriti, T.; Nemergut, E.C.; Daleke, D.L. ATP-dependent transport of phosphatidylserine analogues in human erythrocytes (2007), Biochemistry, 46, 2249-2259.
[Liu 2008a] Liu, J.; Epand, R.F.; Durrant, D.; Grossman, D.; Chi, N.W.; Epand, R.M.; Lee, R.M. Role of phospholipid scramblase 3 in the regulation of tumor necrosis factor-alpha-induced apoptosis (2008), Biochemistry, 47, 4518-4529.
[Razmara 2007] Razmara, M.; Hu, H.; Masquelier, M.; Li, N. Glycoprotein IIb/IIIa blockade inhibits platelet aminophospholipid exposure by potentiating translocase and attenuating scramblase activity (2007), Cell. Mol. Life Sci., 64, 999-1008.
[Camberg 2007] Camberg, J.L.; Johnson, T.L.; Patrick, M.; Abendroth, J.; Hol, W.G.; Sandkvist, M. Synergistic stimulation of EpsE ATP hydrolysis by EpsL and acidic phospholipids (2007), EMBO J., 26, 19-27.
[Regev 2007] Regev, R.; Katzir, H.; Yeheskely-Hayon, D.; Eytan, G.D. Modulation of P-glycoprotein-mediated multidrug resistance by acceleration of passive drug permeation across the plasma membrane (2007), FEBS J., 274, 6204-6214.
[Morita 2007] Morita, S.Y.; Kobayashi, A.; Takanezawa, Y.; Kioka, N.; Handa, T.; Arai, H.; Matsuo, M.; Ueda, K. Bile salt-dependent efflux of cellular phospholipids mediated by ATP binding cassette protein B4 (2007), Hepatology, 46, 188-199.
[Papadopulos 2007] Papadopulos, A.; Vehring, S.; Lopez-Montero, I.; Kutschenko, L.; Stoeckl, M.; Devaux, P.F.; Kozlov, M.; Pomorski, T.; Herrmann, A. Flippase activity detected with unlabeled lipids by shape changes of giant unilamellar vesicles (2007), J. Biol. Chem., 282, 15559-15568.
[Tyurina 2007] Tyurina, Y.Y.; Basova, L.V.; Konduru, N.V.; Tyurin, V.A.; Potapovich, A.I.; Cai, P.; Bayir, H.; Stoyanovsky, D.; Pitt, B.R.; Shvedova, A.A.; Fadeel, B.; Kagan, V.E. Nitrosative stress inhibits the aminophospholipid translocase resulting in phosphatidylserine externalization and macrophage engulfment: implications for the resolution of inflammation (2007), J. Biol. Chem., 282, 8498-8509.
[Alder-Baerens 2006] Alder-Baerens, N.; Lisman, Q.; Luong, L.; Pomorski, T.; Holthuis, J.C. Loss of P4 ATPases Drs2p and Dnf3p disrupts aminophospholipid transport and asymmetry in yeast post-Golgi secretory vesicles (2006), Mol. Biol. Cell, 17, 1632-1642.
[Wang 2007] Wang, X.; Wang, J.; Gengyo-Ando, K.; Gu, L.; Sun, C.L.; Yang, C.; Shi, Y.; Kobayashi, T.; Shi, Y.; Mitani, S.; Xie, X.S.; Xue, D. C. elegans mitochondrial factor WAH-1 promotes phosphatidylserine externalization in apoptotic cells through phospholipid scramblase SCRM-1 (2007), Nat. Cell Biol., 9, 541-549.
[Sahu 2008] Sahu, S.K.; Gummadi, S.N. Flippase activity in proteoliposomes reconstituted with Spinacea oleracea endoplasmic reticulum membrane proteins: evidence of biogenic membrane flippase in plants (2008), Biochemistry, 47, 10481-10490.
[Eckford 2008] Eckford, P.D.; Sharom, F.J. Interaction of the P-glycoprotein multidrug efflux pump with cholesterol: effects on ATPase activity, drug binding and transport (2008), Biochemistry, 47, 13686-13698.
[Sanyal 2008] Sanyal, S.; Frank, C.G.; Menon, A.K. Distinct flippases translocate glycerophospholipids and oligosaccharide diphosphate dolichols across the endoplasmic reticulum (2008), Biochemistry, 47, 7937-7946.
[Poulsen 2008] Poulsen, L.R.; Lopez-Marques, R.L.; Palmgren, M.G. Flippases: still more questions than answers (2008), Cell. Mol. Life Sci., 65, 3119-3125.
[Masuda 2008] Masuda, M.; Nakai, E.; Mizutani, T. Study of oxidized lipids as endogenous substrates of P-gp (ABCB1) (2008), Drug Metab. Lett., 2, 238-244.
[Muthusamy 2009] Muthusamy, B.P.; Raychaudhuri, S.; Natarajan, P.; Abe, F.; Liu, K.; Prinz, W.A.; Graham, T.R. Control of protein and sterol trafficking by antagonistic activities of a P4-ATPase and oxysterol binding protein homologue (2009), Mol. Biol. Cell, 20, 2920-2931.
[Barta 2008] Barta, C.A.; Sachs-Barrable, K.; Feng, F.; Wasan, K.M. Effects of monoglycerides on P-glycoprotein: modulation of the activity and expression in Caco-2 cell monolayers (2008), Mol. Pharm., 5, 863-875.
[Ruiz 2008] Ruiz, N. Bioinformatics identification of MurJ (MviN) as the peptidoglycan lipid II flippase in Escherichia coli (2008), Proc. Natl. Acad. Sci. USA, 105, 15553-15557.
[Sanyal 2009] Sanyal, S.; Menon, A.K. Specific transbilayer translocation of dolichol-linked oligosaccharides by an endoplasmic reticulum flippase (2009), Proc. Natl. Acad. Sci. USA, 106, 767-772.
[Gong 2009] Gong, E.Y.; Park, E.; Lee, H.J.; Lee, K. Expression of Atp8b3 in murine testis and its characterization as a testis specific P-type ATPase (2009), Reproduction, 137, 345-351.
[Eckford 2010] Eckford, P.D.; Sharom, F.J. The reconstituted Escherichia coli MsbA protein displays lipid flippase activity (2010), Biochem. J., 429, 195-203.
[Barber 2009] Barber, L.A.; Palascak, M.B.; Joiner, C.H.; Franco, R.S. Aminophospholipid translocase and phospholipid scramblase activities in sickle erythrocyte subpopulations (2009), Br. J. Haematol., 146, 447-455.
[Coleman 2009] Coleman, J.A.; Kwok, M.C.; Molday, R.S. Localization, purification, and functional reconstitution of the P4-ATPase Atp8a2, a phosphatidylserine flippase in photoreceptor disc membranes (2009), J. Biol. Chem., 284, 32670-32679.
[Krijnen 2010] Krijnen, P.A.; Sipkens, J.A.; Molling, J.W.; Rauwerda, J.A.; Stehouwer, C.D.; Muller, A.; Paulus, W.J.; van Nieuw Amerongen, G.P.; Hack, C.E.; Verhoeven, A.J.; van Hinsbergh, V.W.; Niessen, H.W. Inhibition of Rho-ROCK signaling induces apoptotic and non-apoptotic PS exposure in cardiomyocytes via inhibition of flippase (2010), J. Mol. Cell. Cardiol., 49, 781-790.
[Sebastian 2012] Sebastian, T.T.; Baldridge, R.D.; Xu, P.; Graham, T.R. Phospholipid flippases: Building asymmetric membranes and transport vesicles (2012), Biochim. Biophys. Acta, 1821, 1068-1077.
[Smith 2012] Smith, B.A.; ONeil, E.J.; Lampkins, A.J.; Johnson, J.R.; Lee, J.J.; Cole, E.L.; Smith, B.D. Evaluation of fluorescent phosphatidylserine substrates for the aminophospholipid flippase in mammalian cells (2012), J. Fluoresc., 22, 93-101.
[Lopez-Marques 2012] Lopez-Marques, R.L.; Poulsen, L.R.; Palmgren, M.G. A putative plant aminophospholipid flippase, the Arabidopsis P4 ATPase ALA1, localizes to the plasma membrane following association with a beta-subunit (2012), PLoS ONE, 7, e33042.
[Kim 2011] Kim, J.E.; Han, M.; Hanl, K.S.; Kim, H.K. Vitamin E inhibition on platelet procoagulant activity: involvement of aminophospholipid translocase activity (2011), Thromb. Res., 127, 435-442.
[Nilsson 2011] Nilsson, L.; Jonsson, E.; Tuck, S. Caenorhabditis elegans numb inhibits endocytic recycling by binding TAT-1 aminophospholipid translocase (2011), Traffic, 12, 1839-1849.
[Kleinegris 2012] Kleinegris, M.C.; Koek, G.H.; Mast, K.; Mestrom, E.H.; Wolfs, J.L.; Bevers, E.M. Ribavirin-induced externalization of phosphatidylserine in erythrocytes is predominantly caused by inhibition of aminophospholipid translocase activity (2012), Eur. J. Pharmacol., 693, 1-6.
[Vestergaard 2014] Vestergaard, A.L.; Coleman, J.A.; Lemmin, T.; Mikkelsen, S.A.; Molday, L.L.; Vilsen, B.; Molday, R.S.; Dal Peraro, M.; Andersen, J.P. Critical roles of isoleucine-364 and adjacent residues in a hydrophobic gate control of phospholipid transport by the mammalian P4-ATPase ATP8A2 (2014), Proc. Natl. Acad. Sci. USA, 111, E1334-E1343.
[Chalat 2017] Chalat, M.; Moleschi, K.; Molday, R.S. C-terminus of the P4-ATPase ATP8A2 functions in protein folding and regulation of phospholipid flippase activity (2017), Mol. Biol. Cell, 28, 452-462 .
[Wang 2018] Wang, J.; Molday, L.L.; Hii, T.; Coleman, J.A.; Wen, T.; Andersen, J.P.; Molday, R.S. Proteomic analysis and functional characterization of P4-ATPase phospholipid flippases from murine tissues (2018), Sci. Rep., 8, 10795 .
[Zachowski 1989] Zachowski, A.; Henry, J.P.; Devaux, P.F. Control of transmembrane lipid asymmetry in chromaffin granules by an ATP-dependent protein (1989), Nature, 340, 75-76 .